# RbsR regulon

Organism: Petrotoga mobilis SJ95
Source: RegPrecise 3
Regulator type: Transcription factor
Regulation mode: repressor
Size: 6 genes in 1 operons
Method: comparative genomics reconstruction; positions are relative to the first gene's start codon

Regulated operons:
- rbsR-rbsD-rbsA-rbsC-rbsB-rbsK. Site: TTCCGAAAACGTTTGCATAA at -43 (score 6). Genes: rbsR (Pmob_0919): Predicted regulator of ribose utilization, LacI family; rbsD (Pmob_0920): D-ribose pyranase (D-ribose mutarotase) (EC 5.5.1.n1); rbsA (Pmob_0921): Ribose ABC transport system, ATP-binding protein RbsA (TC 3.A.1.2.1); rbsC (Pmob_0922): Ribose ABC transport system, permease protein RbsC (TC 3.A.1.2.1); rbsB (Pmob_0923): Ribose ABC transport system, periplasmic ribose-binding protein RbsB (TC 3.A.1.2.1); rbsK (Pmob_0924): Ribokinase (EC 2.7.1.15).

Biological process: Ribose utilization
Effector: Ribose
Regulator family: LacI
Regulator locus tag: Pmob_0919
Regulog: RbsR - Thermotogales
